A KEGG ortholog group

Pathways
- Ras signaling pathway (map04014)
- Rap1 signaling pathway (map04015)
- NF-kappa B signaling pathway (map04064)
- Natural killer cell mediated cytotoxicity (map04650)
- Th1 and Th2 cell differentiation (map04658)
- Th17 cell differentiation (map04659)
- T cell receptor signaling pathway (map04660)
- Fc epsilon RI signaling pathway (map04664)
- Fc gamma R-mediated phagocytosis (map04666)
- Yersinia infection (map05135)
- PD-L1 expression and PD-1 checkpoint pathway in cancer (map05235)

Diseases
- Disorders of adaptive immunity (H02526)

Name of this ortholog: linker for activation of T cells family member 1
KEGG ortholog K07362
Symbol: LAT

Genes in model organisms
- Homo sapiens (human): LAT
- Mus musculus (house mouse): Lat
- Rattus norvegicus (rat): Lat
- Danio rerio (zebrafish): lat

References
- Zhang W et al. LAT: the ZAP-70 tyrosine kinase substrate that links T cell receptor to cellular activation. Cell 92:83-92 (1998) PMID:9489702
